Possible Homo sapiens genes, matched automatically to the figure's text: ACE2, TMPRSS2, ACE, PGR, PLG

Caption: SARS-CoV-2 and relevant biological processes that involve ACE, PGR, FXIIIB, and tPA. SARS-CoV-2 uses ACE2 as a receptor for cell entry, facilitated by androgen-regulated TMPRSS2. SARS-CoV-2 can cause tissue and endothelial cell damages, activating the intertwined intrinsic and extrinsic blood coagulation pathways. ACE and ACE2 are two essential regulatory components in the RAAS. ACE can promote vasoconstriction through antagonizing the regulatory role of ACE2 in the RAAS and acting as a bradykininase in the KKS additionally activated by the intrinsic coagulation pathway. ACE2 is locally downregulated by SARS-CoV-2 entry and excessive ACE signaling. Progesterone can upregulate ACE2 via binding to the intracellular progesterone receptor. The result of hemostasis is the conversion of fibrin monomers to polymers catalyzed by Factor XIII, which, in circulation, is a heterotetrameric protein composed of FXIIIA and FXIIIB subunits. D-dimers constitute one of the fibrinolysis degradation products generated as plasmin catalyzes fibrinolysis. Plasminogen is the zymogen of plasmin; the transition can be facilitated by kallikrein and tPA among other molecules. Both plasmin and FXIIIB can activate the complement system in addition to their function as catalysts. The functions of proteins encoded by the ACE, PGR, PLAT, and F13B are integrally essential to the RAAS, KKS, and fibrinolytic systems; Alu variants in these genes likely contribute to the spectrum of symptoms observed in COVID-19 cases. ACE, angiotensin-converting enzyme; FXIII, Factor XIII; KKS, kallikrein-kinin system; PGR, progesterone receptor; RAAS, renin-angiotensin-aldosterone system; SARS-CoV-2, severe acute respiratory syndrome coronavirus 2; TMPRSS2, transmembrane protease, serine 2; tPA, tissue plasminogen activator
Paper: Alu retrotransposons and COVID-19 susceptibility and morbidity. Manci Li, et al. Hum Genomics. 2021;15:2. PMC7779329, F3
Pathway figure: SARS-CoV-2 and relevant biological processes that involve ACE, PGR, FXIIIB, and tPA
